Pathway figure: Escin Activates Canonical Wnt/Beta-Catenin Signaling Pathway by Facilitating the Proteasomal Degradation of Glycogen Synthase Kinase-3B in Cultured Human Dermal Papilla Cells
Paper: Escin Activates Canonical Wnt/β-Catenin Signaling Pathway by Facilitating the Proteasomal Degradation of Glycogen Synthase Kinase-3β in Cultured Human Dermal Papilla Cells. Jae Young Shin, et al. Curr Issues Mol Biol. 2023 Jul;45(7):5902-5913. PMC10377929, F7
Candidate Homo sapiens genes, from OCR of the figure and alias matching: LRP5, LRP6, APC, CTNNB1

Caption: Summarized in vitro effects of escin on Wnt/β-catenin signaling pathway of human dermal papilla cells. All these effects in combination could lead to hair growth promotion.
